Dynamic Protein S-Acylation
Regulation of Dynamic Protein S-Acylation. Jessica J. Chen, et al. Front Mol Biosci. 2021;8:656440. PMC8107437, F2

Schematics of S-acylation of Gα protein and β-AR signaling pathway. Upon agonist stimulation, β-adrenergic receptors (β-AR) bind DHHC5 palmitoylated Gα and leads to the activation of adenylyl cyclase (AC) and production of cAMP, followed by activation of Protein Kinase A (PKA). β-AR, AC and certain PKA subunits are enriched in caveolae (grey).

Candidate Homo sapiens genes, from OCR of the figure and alias matching: ADRB2, NR1H4, BFAR, MTG1, ZDHHC5, ADCY1, ADCY2, ADCY3, ADCY4, ADCY5, ADCY6, ADCY7, ADCY8, ADCY9, ADCY10, PRKAR1A, PRKAR1B, PRKAR2A, PRKAR2B, PRKACA, PRKACB, PRKACG
